GPR68, G protein-coupled receptor 68 (Homo sapiens)

Lipid-related gene in the LIPID MAPS Proteome Database (LMP005756). Gene ID 8111. UniProt Q15743.

Synonyms: GPR12A; OGR1
Alternate names: ovarian cancer G-protein coupled receptor 1; G-protein coupled receptor 68; sphingosylphosphorylcholine receptor; ovarian cancer G protein-coupled receptor, 1
Map Location: 14q31
Function: Proton-sensing receptor involved in pH homeostasis. May represents an osteoblastic pH sensor regulating cell-mediated responses to acidosis in bone. Mediates its action by association with G proteins that stimulates inositol phosphate (IP) production or Ca(2+) mobilization. The receptor is almost silent at pH 7.8 but fully activated at pH 6.8. Function also as a metastasis suppressor gene in prostate cancer (By similarity).
Similarity: Belongs to the G-protein coupled receptor 1 family.
Subcellular Location: Cell membrane; Multi-pass membrane protein.
Tissue Specificity: Found at low level in a wide range of tissues, but significantly expressed in lung, kidney, bone and nervous system.
Reactome pathways: GPCR downstream signaling; GPCR ligand binding
GO function: G-protein coupled receptor activity (TAS)
GO process: cellular response to pH (IEA); G-protein coupled receptor signaling pathway (TAS); inflammatory response (TAS); negative regulation of monocyte differentiation (IEA); positive regulation of insulin secretion involved in cellular response to glucose stimulus (IEA); positive regulation of osteoclast development (IEA)
GO component: integral component of plasma membrane (TAS); plasma membrane (TAS)
Domains: G protein-coupled receptor, rhodopsin-like; GPCR, rhodopsin-like, 7TM; OGR1 sphingosylphosphorylcholine receptor